Pathway figure: Proposed model of a EGFR/Beta-catenin/cyclin D1 signaling pathway in oral cancer
Paper: Epidermal growth factor receptor regulates β-catenin location, stability, and transcriptional activity in oral cancer. Chien-Hsing Lee, et al. Mol Cancer. 2010;9:64-64. PMC2850885, Figure 7
Candidate Homo sapiens genes, from OCR of the figure and alias matching: EGF, CDH1, EGFR, CTNNB1, APC, HDAC1, CCND1

Caption: Proposed model of a EGFR/β-catenin/cyclin D1 signaling pathway in oral cancer. EGFR induces phosphorylation of β-catenin (Tyr) and GSK-3β (Ser-9). Phosphorylation of β-catenin (Tyr) leads to its dissociation from membranes. Phosphorylation of GSK-3β (Ser-9) inhibits its kinase activity so that β-catenin is not degraded, but is translocated to the nucleus. In the absence of an EGFR signal, β-catenin target genes are occupied by a repression complex (e.g., HDAC and Suv39h1), and histones in this area are in a compressed status, marked by high level of H3K9 methylation. Following EGFR signal activation, nuclear-translocated β-catenin combines with TCF/LEF transcription factors to recruit coactivators (e.g., CBP, Brg, etc.) to the regulatory element. These replace the repression complexes, leading to decompression of chromatin and high level of histone acetylation and H3K4 methylation.
